Cisplatin (part 7 of 8)
Rattus norvegicus, Comparative Toxicogenomics Database, MeSH D002945

- Cisplatin results in increased negative regulation of testosterone secretion, in Serum (PMID 32621855)
- [Cisplatin results in increased negative regulation of testosterone secretion] which results in decreased abundance of Testosterone, in Plasma (PMID 37915485)
- rhoifolin inhibits the reaction [[Cisplatin results in increased negative regulation of testosterone secretion] which results in decreased abundance of Testosterone], in Plasma (PMID 37915485)
- Tadalafil inhibits the reaction [Cisplatin results in increased negative regulation of testosterone secretion], in Serum (PMID 32621855)
- zinc protoporphyrin inhibits the reaction [Tadalafil inhibits the reaction [Cisplatin results in increased negative regulation of testosterone secretion]], in Serum (PMID 32621855)
- bisphenol A diglycidyl ether inhibits the reaction [sinapinic acid inhibits the reaction [Cisplatin results in increased negative regulation of urea catabolic process]], in Serum, Urine (PMID 32742113)
- Cisplatin results in increased negative regulation of urea catabolic process, in Serum, Urine (PMID 32742113)
- sinapinic acid inhibits the reaction [Cisplatin results in increased negative regulation of urea catabolic process], in Serum, Urine (PMID 32742113)
- Cisplatin inhibits the reaction [NGF protein results in increased neuron projection development], in PC12 Cells (PMID 23434506)
- coenzyme Q10 inhibits the reaction [Cisplatin inhibits the reaction [NGF protein results in increased neuron projection development]], in PC12 Cells (PMID 23434506)
- Cisplatin results in decreased nitric oxide biosynthetic process, in Kidney (PMID 24632086, 29852128)
- Cisplatin results in increased nitric oxide biosynthetic process, in Kidney (PMID 26612654, 27616468)
- Cisplatin results in increased nitric oxide biosynthetic process, in Liver (PMID 28371137)
- cyclo(Trp-Asp-Pro-Val-Leu) inhibits the reaction [Cisplatin results in decreased nitric oxide biosynthetic process], in Kidney (PMID 24632086)
- Grape Seed Proanthocyanidins inhibits the reaction [Cisplatin results in increased nitric oxide biosynthetic process], in Liver (PMID 28371137)
- naringin inhibits the reaction [Cisplatin results in increased nitric oxide biosynthetic process], in Kidney (PMID 26612654)
- Silymarin inhibits the reaction [Cisplatin results in increased nitric oxide biosynthetic process], in Kidney (PMID 27616468)
- tangeretin inhibits the reaction [Cisplatin results in increased nitric oxide biosynthetic process], in Kidney (PMID 27616468)
- Venlafaxine Hydrochloride inhibits the reaction [Cisplatin results in decreased nitric oxide biosynthetic process], in Kidney (PMID 29852128)
- Cisplatin affects nitric oxide metabolic process, in Liver (PMID 32860823)
- Cisplatin affects nitric oxide metabolic process, in Testis (PMID 33757793)
- Cisplatin affects nitric oxide metabolic process, in Liver, Cytosol (PMID 33393703)
- Cisplatin affects nitric oxide metabolic process, in Liver, Mitochondria (PMID 33393703)
- [Cisplatin affects nitric oxide metabolic process] which results in increased abundance of Nitric Oxide, in Liver (PMID 32860823)
- [Cisplatin affects nitric oxide metabolic process] which results in increased abundance of Nitric Oxide, in Testis (PMID 33757793)
- [Cisplatin affects nitric oxide metabolic process] which results in increased abundance of Nitric Oxide, in Liver, Cytosol (PMID 33393703)
- [Cisplatin affects nitric oxide metabolic process] which results in increased abundance of Nitric Oxide, in Liver, Mitochondria (PMID 33393703)
- Cisplatin results in increased nitric oxide metabolic process, in Corpus Striatum (PMID 26120027)
- Cisplatin results in increased nitric oxide metabolic process, in Kidney (PMID 39102946)
- [Cisplatin results in increased nitric oxide metabolic process] which results in increased abundance of Nitric Oxide, in Kidney (PMID 39102946)
- diphenyldiselenide inhibits the reaction [[Cisplatin affects nitric oxide metabolic process] which results in increased abundance of Nitric Oxide], in Liver (PMID 32860823)
- ebselen inhibits the reaction [[Cisplatin affects nitric oxide metabolic process] which results in increased abundance of Nitric Oxide], in Liver (PMID 32860823)
- [epigallocatechin gallate co-treated with coenzyme Q10] inhibits the reaction [[Cisplatin affects nitric oxide metabolic process] which results in increased abundance of Nitric Oxide], in Liver, Cytosol (PMID 33393703)
- [epigallocatechin gallate co-treated with coenzyme Q10] inhibits the reaction [[Cisplatin affects nitric oxide metabolic process] which results in increased abundance of Nitric Oxide], in Liver, Mitochondria (PMID 33393703)
- Linagliptin inhibits the reaction [[Cisplatin results in increased nitric oxide metabolic process] which results in increased abundance of Nitric Oxide], in Kidney (PMID 39102946)
- naringin inhibits the reaction [Cisplatin results in increased nitric oxide metabolic process], in Corpus Striatum (PMID 26120027)
- Roflumilast inhibits the reaction [[Cisplatin affects nitric oxide metabolic process] which results in increased abundance of Nitric Oxide], in Testis (PMID 33757793)
- Cisplatin results in increased organ growth, in Kidney (PMID 28321044)
- Cisplatin affects organic acid metabolic process, in Serum (PMID 39182635)
- [Cisplatin affects organic acid metabolic process] which results in decreased abundance of 2-hydroxybutyric acid, in Serum (PMID 39182635)
- [Cisplatin affects organic acid metabolic process] which results in decreased abundance of 3-Hydroxybutyric Acid, in Serum (PMID 39182635)
- [Cisplatin affects organic acid metabolic process] which results in decreased abundance of Aconitic Acid, in Serum (PMID 39182635)
- [Cisplatin affects organic acid metabolic process] which results in decreased abundance of alpha-keto-beta-methylvaleric acid, in Serum (PMID 39182635)
- [Cisplatin affects organic acid metabolic process] which results in decreased abundance of alpha-ketoisocaproic acid, in Serum (PMID 39182635)
- [Cisplatin affects organic acid metabolic process] which results in decreased abundance of glutaric acid, in Serum (PMID 39182635)
- [Cisplatin affects organic acid metabolic process] which results in decreased abundance of malonic acid, in Serum (PMID 39182635)
- [Cisplatin affects organic acid metabolic process] which results in increased abundance of glutaconic acid, in Serum (PMID 39182635)
- [Cisplatin affects ovarian follicle development] which results in increased ovarian follicle atresia, in Ovarian Follicle (PMID 36567042)
- Cisplatin results in increased ovarian follicle atresia, in Ovarian Follicle (PMID 36567042)
- er-xian decoction inhibits the reaction [[Cisplatin affects ovarian follicle development] which results in increased ovarian follicle atresia], in Ovarian Follicle (PMID 36567042)
- Estradiol inhibits the reaction [[Cisplatin affects ovarian follicle development] which results in increased ovarian follicle atresia], in Ovarian Follicle (PMID 36567042)
- Cisplatin affects ovarian follicle development, in Ovarian Follicle (PMID 36567042)
- Cisplatin results in increased peptidase activator activity involved in apoptotic process, in Sciatic Nerve, Satellite Cells, Perineuronal (PMID 28699141)
- Cisplatin results in increased peptidase activator activity involved in apoptotic process, in Sciatic Nerve, Schwann Cells (PMID 28699141)
- Cisplatin affects phospholipid metabolic process, in Serum (PMID 33832332)
- [Cisplatin affects phospholipid metabolic process] which results in increased abundance of Phospholipids, in Serum (PMID 33832332)
- thymoquinone inhibits the reaction [[Cisplatin affects phospholipid metabolic process] which results in increased abundance of Phospholipids], in Serum (PMID 33832332)
- Cisplatin results in increased positive regulation of apoptotic DNA fragmentation, in PC12 Cells (PMID 9751194)
- Cisplatin results in increased positive regulation of apoptotic DNA fragmentation, in Kidney (PMID 25640527)
- Cisplatin results in increased positive regulation of apoptotic DNA fragmentation, in Corpus Striatum (PMID 26120027)
- naringin inhibits the reaction [Cisplatin results in increased positive regulation of apoptotic DNA fragmentation], in Corpus Striatum (PMID 26120027)
- Plant Extracts inhibits the reaction [Cisplatin results in increased positive regulation of apoptotic DNA fragmentation], in Kidney (PMID 25640527)
- 2-((aminocarbonyl)amino)-5-(4-fluorophenyl)-3-thiophenecarboxamide inhibits the reaction [Cisplatin results in increased positive regulation of apoptotic process], in Kidney Tubules, Proximal, Epithelial Cells, Cell Line (PMID 28119452)
- Cisplatin results in increased positive regulation of apoptotic process, in Kidney Tubules, Proximal, Cell Line (PMID 24973089)
- Cisplatin results in increased positive regulation of apoptotic process, in Kidney (PMID 24973089, 36006825)
- Cisplatin results in increased positive regulation of apoptotic process, in Kidney Tubules, Proximal, Epithelial Cells, Cell Line (PMID 26739623, 28119452)
- Cisplatin results in increased positive regulation of apoptotic process, in Testis (PMID 32621855)
- Cisplatin results in increased positive regulation of apoptotic process, in Myoblasts, Cardiac, Cell Line (PMID 33952797)
- Cisplatin results in increased positive regulation of apoptotic process, in Ear, Hair Cells, Auditory, Outer (PMID 36800006)
- HNF1B protein inhibits the reaction [Cisplatin results in increased positive regulation of apoptotic process], in Kidney Tubules, Proximal, Epithelial Cells, Cell Line (PMID 28119452)
- Lovastatin inhibits the reaction [Cisplatin results in increased positive regulation of apoptotic process], in Kidney Tubules, Proximal, Epithelial Cells, Cell Line (PMID 26739623)
- Melatonin inhibits the reaction [Cisplatin results in increased positive regulation of apoptotic process], in Kidney (PMID 36006825)
- Metformin inhibits the reaction [Cisplatin results in increased positive regulation of apoptotic process], in Ear, Hair Cells, Auditory, Outer (PMID 36800006)
- MIR375 mRNA promotes the reaction [Cisplatin results in increased positive regulation of apoptotic process], in Kidney Tubules, Proximal, Epithelial Cells, Cell Line (PMID 28119452)
- salvianolic acid B inhibits the reaction [Cisplatin results in increased positive regulation of apoptotic process], in Myoblasts, Cardiac, Cell Line (PMID 33952797)
- Tadalafil inhibits the reaction [Cisplatin results in increased positive regulation of apoptotic process], in Testis (PMID 32621855)
- zinc protoporphyrin inhibits the reaction [Tadalafil inhibits the reaction [Cisplatin results in increased positive regulation of apoptotic process]], in Testis (PMID 32621855)
- Cisplatin results in decreased positive regulation of ATPase-coupled calcium transmembrane transporter activity, in Corpus Striatum (PMID 26120027)
- naringin inhibits the reaction [Cisplatin results in decreased positive regulation of ATPase-coupled calcium transmembrane transporter activity], in Corpus Striatum (PMID 26120027)
- Cisplatin results in decreased positive regulation of ATP-dependent activity, in Kidney (PMID 25640527)
- Plant Extracts inhibits the reaction [Cisplatin results in decreased positive regulation of ATP-dependent activity], in Kidney (PMID 25640527)
- Cisplatin results in increased positive regulation of autophagosome assembly, in Kidney Tubules, Proximal, Epithelial Cells, Cell Line (PMID 29476062)
- trichostatin A promotes the reaction [Cisplatin results in increased positive regulation of autophagosome assembly], in Kidney Tubules, Proximal, Epithelial Cells, Cell Line (PMID 29476062)
- Cisplatin results in increased positive regulation of autophagosome maturation, in Kidney Tubules, Proximal, Epithelial Cells, Cell Line (PMID 29476062)
- trichostatin A promotes the reaction [Cisplatin results in increased positive regulation of autophagosome maturation], in Kidney Tubules, Proximal, Epithelial Cells, Cell Line (PMID 29476062)
- Cisplatin results in decreased positive regulation of autophagy of mitochondrion, in Kidney (PMID 25598344)
- saponin Rb1, Panax notoginsenoside inhibits the reaction [Cisplatin results in decreased positive regulation of autophagy of mitochondrion], in Kidney (PMID 25598344)
- [2,4,6-trihydroxyacetophenone binds to Cisplatin] inhibits the reaction [Cisplatin results in increased positive regulation of cell death], in Hepatocytes, Cells, Cultured (PMID 31978392)
- [2,4,6-trihydroxyacetophenone binds to Cisplatin] inhibits the reaction [Cisplatin results in increased positive regulation of cell death], in Ganglia, Spinal, Neurons, Cells, Cultured (PMID 31978392)
- [Cisplatin co-treated with SLC31A1 protein] results in increased positive regulation of cell death, in HEK293 Cells (PMID 23123662)
- Cisplatin results in increased positive regulation of cell death, in Kidney Tubules, Proximal, Cell Line (PMID 24973089)
- Cisplatin results in increased positive regulation of cell death, in Muscle, Smooth, Cell Line, Tumor (PMID 22552402)
- Cisplatin results in increased positive regulation of cell death, in Neuroglia, Cell Line, Tumor (PMID 23628706)
- Cisplatin results in increased positive regulation of cell death, in Ganglia, Spinal, Neurons, Cells, Cultured (PMID 31978392)
- CTNNA1 gene affects the reaction [Cisplatin results in increased positive regulation of cell death], in Kidney Tubules, Proximal, Cell Line (PMID 24973089)
- [sodium thiosulfate binds to Cisplatin] inhibits the reaction [Cisplatin results in increased positive regulation of cell death], in Hepatocytes, Cells, Cultured (PMID 31978392)
- [sodium thiosulfate binds to Cisplatin] inhibits the reaction [Cisplatin results in increased positive regulation of cell death], in Ganglia, Spinal, Neurons, Cells, Cultured (PMID 31978392)
- Cisplatin results in decreased positive regulation of cell population proliferation, in Muscle, Smooth, Cell Line, Tumor (PMID 22552402)
- Cisplatin results in decreased positive regulation of cell population proliferation, in Neuroglia, Cell Line, Tumor (PMID 23628706)
- Cisplatin results in decreased positive regulation of cell population proliferation, in Kidney (PMID 36006825)
- Melatonin inhibits the reaction [Cisplatin results in decreased positive regulation of cell population proliferation], in Kidney (PMID 36006825)
- Cisplatin results in increased positive regulation of cellular extravasation, in Kidney, Leukocytes (PMID 31926187)
- Cisplatin results in decreased positive regulation of glutathione peroxidase activity, in Kidney (PMID 25382014, 25640527)
- Cisplatin results in decreased positive regulation of glutathione peroxidase activity, in Corpus Striatum (PMID 26120027)
- coenzyme Q10 inhibits the reaction [Cisplatin results in decreased positive regulation of glutathione peroxidase activity], in Kidney (PMID 25382014)
- [epigallocatechin gallate co-treated with coenzyme Q10] inhibits the reaction [Cisplatin results in decreased positive regulation of glutathione peroxidase activity], in Kidney (PMID 25382014)
- epigallocatechin gallate inhibits the reaction [Cisplatin results in decreased positive regulation of glutathione peroxidase activity], in Kidney (PMID 25382014)
- naringin inhibits the reaction [Cisplatin results in decreased positive regulation of glutathione peroxidase activity], in Corpus Striatum (PMID 26120027)
- Plant Extracts inhibits the reaction [Cisplatin results in decreased positive regulation of glutathione peroxidase activity], in Kidney (PMID 25640527)
- Cisplatin results in increased positive regulation of inflammatory response, in Testis (PMID 32621855)
- Tadalafil inhibits the reaction [Cisplatin results in increased positive regulation of inflammatory response], in Testis (PMID 32621855)
- zinc protoporphyrin inhibits the reaction [Tadalafil inhibits the reaction [Cisplatin results in increased positive regulation of inflammatory response]], in Testis (PMID 32621855)
- bisphenol A diglycidyl ether inhibits the reaction [sinapinic acid inhibits the reaction [Cisplatin results in increased positive regulation of lipid catabolic process]], in Kidney (PMID 32742113)
- Cisplatin results in increased positive regulation of lipid catabolic process, in Kidney (PMID 32742113)
- [citrus pectin co-treated with Cisplatin] results in increased positive regulation of lipid catabolic process, in Kidney (PMID 38522819)
- sinapinic acid inhibits the reaction [Cisplatin results in increased positive regulation of lipid catabolic process], in Kidney (PMID 32742113)
- Cisplatin results in decreased positive regulation of mitochondrial membrane potential, in Myoblasts, Cardiac, Cell Line (PMID 25169008)
- Cisplatin results in increased positive regulation of neuron apoptotic process, in Embryo, Mammalian, Ganglia, Spinal, Neurons, Cells, Cultured (PMID 18809400)
- Thioctic Acid inhibits the reaction [Cisplatin results in increased positive regulation of neuron apoptotic process], in Embryo, Mammalian, Ganglia, Spinal, Neurons, Cells, Cultured (PMID 18809400)
- Cisplatin results in increased positive regulation of NF-kappaB transcription factor activity, in Kidney Tubules, Proximal, Epithelial Cells, Cell Line (PMID 28119452)
- Cisplatin results in increased positive regulation of NF-kappaB transcription factor activity, in Kidney (PMID 25184746)
- fisetin inhibits the reaction [Cisplatin results in increased positive regulation of NF-kappaB transcription factor activity], in Kidney (PMID 25184746)
- Cisplatin results in increased positive regulation of NIK/NF-kappaB signaling, in Kidney (PMID 25184746)
- Cisplatin results in increased positive regulation of NIK/NF-kappaB signaling, in Kidney Tubules, Proximal, Epithelial Cells, Cell Line (PMID 28119452)
- [Cisplatin results in increased positive regulation of NIK/NF-kappaB signaling] which affects the localization of RELA protein, in Kidney Tubules, Proximal, Epithelial Cells, Cell Line (PMID 28119452)
- fisetin inhibits the reaction [Cisplatin results in increased positive regulation of NIK/NF-kappaB signaling], in Kidney (PMID 25184746)
- Cisplatin results in increased positive regulation of nitric oxide biosynthetic process, in Kidney (PMID 25640527, 28902463)
- Cisplatin results in increased positive regulation of nitric oxide biosynthetic process, in Testis (PMID 32621855)
- Cisplatin results in increased positive regulation of nitric oxide biosynthetic process, in Serum (PMID 28902463)
- montelukast inhibits the reaction [Cisplatin results in increased positive regulation of nitric oxide biosynthetic process], in Serum (PMID 28902463)
- montelukast inhibits the reaction [Cisplatin results in increased positive regulation of nitric oxide biosynthetic process], in Kidney (PMID 28902463)
- Plant Extracts inhibits the reaction [Cisplatin results in increased positive regulation of nitric oxide biosynthetic process], in Kidney (PMID 25640527)
- Tadalafil inhibits the reaction [Cisplatin results in increased positive regulation of nitric oxide biosynthetic process], in Testis (PMID 32621855)
- zinc protoporphyrin inhibits the reaction [Tadalafil inhibits the reaction [Cisplatin results in increased positive regulation of nitric oxide biosynthetic process]], in Testis (PMID 32621855)
- Cisplatin results in increased positive regulation of p38MAPK cascade, in Kidney Tubules, Proximal, Epithelial Cells, Cell Line (PMID 26739623)
- Lovastatin inhibits the reaction [Cisplatin results in increased positive regulation of p38MAPK cascade], in Kidney Tubules, Proximal, Epithelial Cells, Cell Line (PMID 26739623)
- Cisplatin results in decreased positive regulation of P-type sodium:potassium-exchanging transporter activity, in Corpus Striatum (PMID 26120027)
- naringin inhibits the reaction [Cisplatin results in decreased positive regulation of P-type sodium:potassium-exchanging transporter activity], in Corpus Striatum (PMID 26120027)
- Cisplatin results in increased positive regulation of reactive oxygen species biosynthetic process, in Corpus Striatum (PMID 26120027)
- [Cisplatin results in increased positive regulation of reactive oxygen species biosynthetic process] which results in increased abundance of Reactive Oxygen Species, in Testis (PMID 37915485)
- naringin inhibits the reaction [Cisplatin results in increased positive regulation of reactive oxygen species biosynthetic process], in Corpus Striatum (PMID 26120027)
- rhoifolin inhibits the reaction [[Cisplatin results in increased positive regulation of reactive oxygen species biosynthetic process] which results in increased abundance of Reactive Oxygen Species], in Testis (PMID 37915485)
- Cisplatin results in increased positive regulation of release of cytochrome c from mitochondria, in Kidney (PMID 25184746)
- fisetin inhibits the reaction [Cisplatin results in increased positive regulation of release of cytochrome c from mitochondria], in Kidney (PMID 25184746)
- [5-aminoisoquinoline co-treated with Cisplatin] results in decreased positive regulation of renal sodium excretion, in Plasma (PMID 29599129)
- Cisplatin results in decreased positive regulation of renal sodium excretion, in Plasma (PMID 29599129)
- Cisplatin results in increased positive regulation of sequestering of triglyceride, in Kidney (PMID 36006825)
- Melatonin inhibits the reaction [Cisplatin results in increased positive regulation of sequestering of triglyceride], in Kidney (PMID 36006825)
- bisphenol A diglycidyl ether inhibits the reaction [sinapinic acid inhibits the reaction [Cisplatin results in increased positive regulation of superoxide anion generation]], in Kidney (PMID 32742113)
- Cisplatin results in increased positive regulation of superoxide anion generation, in Kidney (PMID 32742113)
- sinapinic acid inhibits the reaction [Cisplatin results in increased positive regulation of superoxide anion generation], in Kidney (PMID 32742113)
- Cisplatin results in decreased positive regulation of superoxide dismutase activity, in Kidney (PMID 25382014, 25640527)
- Cisplatin results in increased positive regulation of superoxide dismutase activity, in Corpus Striatum (PMID 26120027)
- coenzyme Q10 inhibits the reaction [Cisplatin results in decreased positive regulation of superoxide dismutase activity], in Kidney (PMID 25382014)
- [epigallocatechin gallate co-treated with coenzyme Q10] inhibits the reaction [Cisplatin results in decreased positive regulation of superoxide dismutase activity], in Kidney (PMID 25382014)
- epigallocatechin gallate inhibits the reaction [Cisplatin results in decreased positive regulation of superoxide dismutase activity], in Kidney (PMID 25382014)
- naringin inhibits the reaction [Cisplatin results in increased positive regulation of superoxide dismutase activity], in Corpus Striatum (PMID 26120027)
- Plant Extracts inhibits the reaction [Cisplatin results in decreased positive regulation of superoxide dismutase activity], in Kidney (PMID 25640527)
- Cisplatin results in increased positive regulation of urine volume, in Urine (PMID 29599129)
- Cisplatin affects progesterone metabolic process, in Serum (PMID 33587916)
- [Cisplatin affects progesterone metabolic process] which results in decreased abundance of Progesterone, in Serum (PMID 33587916)
- Resveratrol inhibits the reaction [[Cisplatin affects progesterone metabolic process] which results in decreased abundance of Progesterone], in Serum (PMID 33587916)
- Cisplatin results in decreased protein-glutamine gamma-glutamyltransferase activity, in Liver (PMID 33832332)
- thymoquinone inhibits the reaction [Cisplatin results in decreased protein-glutamine gamma-glutamyltransferase activity], in Liver (PMID 33832332)
- [Arsenic Trioxide co-treated with Curcumin] inhibits the reaction [[Cisplatin results in increased protein hydroxylation] which results in increased abundance of Hydroxyproline], in Kidney (PMID 31612257)
- Arsenic Trioxide inhibits the reaction [[Cisplatin results in increased protein hydroxylation] which results in increased abundance of Hydroxyproline], in Kidney (PMID 31612257)
- Cisplatin results in increased protein hydroxylation, in Kidney (PMID 31612257)
- [Cisplatin results in increased protein hydroxylation] which results in increased abundance of Hydroxyproline, in Kidney (PMID 31612257)
- Curcumin inhibits the reaction [[Cisplatin results in increased protein hydroxylation] which results in increased abundance of Hydroxyproline], in Kidney (PMID 31612257)
- Cisplatin results in decreased protein lipidation involved in autophagosome assembly, in Liver (PMID 30291731)
- Cisplatin results in decreased protein lipidation involved in autophagosome assembly, in Kidney (PMID 30291731)
- Cisplatin results in increased protein oxidation, in Corpus Striatum (PMID 26120027)
- Cisplatin results in increased protein oxidation, in Kidney (PMID 25737657, 26612654, 30125553)
- Cisplatin results in increased protein oxidation, in Liver, Mitochondria (PMID 17604343, 33393703)
- Cisplatin results in increased protein oxidation, in Liver (PMID 30125553, 32860823)
- Cisplatin results in increased protein oxidation, in Ovary (PMID 33587916)
- Cisplatin results in increased protein oxidation, in Uterus (PMID 33587916)
- diphenyldiselenide inhibits the reaction [Cisplatin results in increased protein oxidation], in Liver (PMID 32860823)
- ebselen inhibits the reaction [Cisplatin results in increased protein oxidation], in Liver (PMID 32860823)
- [epigallocatechin gallate co-treated with coenzyme Q10] inhibits the reaction [Cisplatin results in increased protein oxidation], in Liver, Mitochondria (PMID 33393703)
- naringin inhibits the reaction [Cisplatin results in increased protein oxidation], in Corpus Striatum (PMID 26120027)
- naringin inhibits the reaction [Cisplatin results in increased protein oxidation], in Kidney (PMID 26612654)
- Quercetin inhibits the reaction [Cisplatin results in increased protein oxidation], in Kidney (PMID 25737657)
- Resveratrol inhibits the reaction [Cisplatin results in increased protein oxidation], in Ovary (PMID 33587916)
- Resveratrol inhibits the reaction [Cisplatin results in increased protein oxidation], in Uterus (PMID 33587916)
- Cisplatin results in decreased protein ubiquitination, in Cochlea (PMID 33631298)
- ursodoxicoltaurine inhibits the reaction [Cisplatin results in decreased protein ubiquitination], in Cochlea (PMID 33631298)
- Cisplatin results in increased reactive oxygen species biosynthetic process, in Kidney (PMID 26612654)
- Cisplatin results in increased reactive oxygen species biosynthetic process, in Kidney, Cell Line (PMID 36372261)
- naringin inhibits the reaction [Cisplatin results in increased reactive oxygen species biosynthetic process], in Kidney (PMID 26612654)
- Sodium Acetate inhibits the reaction [Cisplatin results in increased reactive oxygen species biosynthetic process], in Kidney, Cell Line (PMID 36372261)
- Cisplatin affects reactive oxygen species metabolic process, in Liver (PMID 32860823)
- Cisplatin affects reactive oxygen species metabolic process, in Liver, Cytosol (PMID 33393703)
- Cisplatin affects reactive oxygen species metabolic process, in Liver, Mitochondria (PMID 33393703)
- [Cisplatin affects reactive oxygen species metabolic process] which results in increased abundance of Reactive Oxygen Species, in Liver (PMID 32860823)
- [Cisplatin affects reactive oxygen species metabolic process] which results in increased abundance of Reactive Oxygen Species, in Liver, Cytosol (PMID 33393703)
- [Cisplatin affects reactive oxygen species metabolic process] which results in increased abundance of Reactive Oxygen Species, in Liver, Mitochondria (PMID 33393703)
- diphenyldiselenide inhibits the reaction [[Cisplatin affects reactive oxygen species metabolic process] which results in increased abundance of Reactive Oxygen Species], in Liver (PMID 32860823)
- ebselen inhibits the reaction [[Cisplatin affects reactive oxygen species metabolic process] which results in increased abundance of Reactive Oxygen Species], in Liver (PMID 32860823)
- [epigallocatechin gallate co-treated with coenzyme Q10] inhibits the reaction [[Cisplatin affects reactive oxygen species metabolic process] which results in increased abundance of Reactive Oxygen Species], in Liver, Cytosol (PMID 33393703)
- [epigallocatechin gallate co-treated with coenzyme Q10] inhibits the reaction [[Cisplatin affects reactive oxygen species metabolic process] which results in increased abundance of Reactive Oxygen Species], in Liver, Mitochondria (PMID 33393703)
- Cisplatin affects regulation of G2/M transition of mitotic cell cycle, in Kidney, Cell Line (PMID 36372261)
- Sodium Acetate inhibits the reaction [Cisplatin affects regulation of G2/M transition of mitotic cell cycle], in Kidney, Cell Line (PMID 36372261)
- Cisplatin affects regulation of glomerular filtration, in Kidney (PMID 29852128)
- Venlafaxine Hydrochloride inhibits the reaction [Cisplatin affects regulation of glomerular filtration], in Kidney (PMID 29852128)
- Cisplatin affects regulation of metabolic process, in Urine (PMID 31926187)
- Cisplatin affects regulation of metabolic process, in Kidney (PMID 31926187)
- [Cisplatin affects regulation of metabolic process] which results in decreased abundance of 2-Aminoadipic Acid, in Urine (PMID 31926187)
- [Cisplatin affects regulation of metabolic process] which results in decreased abundance of 2-keto-4-methylthiobutyric acid, in Kidney (PMID 31926187)
- [Cisplatin affects regulation of metabolic process] which results in decreased abundance of 3-hydroxyadipic acid, in Urine (PMID 31926187)
- [Cisplatin affects regulation of metabolic process] which results in decreased abundance of allysine, in Urine (PMID 31926187)
